Methyl acetate
KEGG compound C17530
Also called: Devoton; Tereton

Properties
* Formula: C3H6O2
* Exact mass: 74.0368
* Mol weight: 74.08

Reactions
* Acetone + NADPH + H+ + Oxygen <=> Methyl acetate + NADP+ + H2O (R10704, EC 1.14.13.226)
* Methyl acetate + H2O <=> Acetate + Methanol (R10705, EC 3.1.1.114)

Pathways
* Butanoate metabolism (map00650)
* Metabolic pathways (map01100)

Cross-references
* CAS: 79-20-9
* PubChem: 96023875
* ChEBI: 77700
* KNApSAcK: C00048479
* J-GLOBAL: J1.965H
